L-tryptophan degradation via kynurenine pathway in Paraburkholderia xenovorans (strain LB400)

Class: Amino-acid degradation

Sub-pathway: L-kynurenine from L-tryptophan
Step 2 of 2: Kynurenine formamidase, gene kynB (Bxeno_A3661), UniProt Q13UP0, EC 3.5.1.9
  N-formyl-L-kynurenine + H2O = L-kynurenine + formate + H(+) [RHEA:13009]
  Cofactors: Zn(2+)
  Function: Catalyzes the hydrolysis of N-formyl-L-kynurenine to L-kynurenine, the second step in the kynurenine pathway of tryptophan degradation.
  Evidence for the pathway: by sequence model
